Tricarboxylic acid cycle in Renibacterium salmoninarum (strain ATCC 33209 / DSM 20767 / JCM 11484 / NBRC 15589 / NCIMB 2235)

Class: Carbohydrate metabolism

Sub-pathway: oxaloacetate from (S)-malate (quinone route)
Step 1 of 1: Probable malate:quinone oxidoreductase, gene mqo (RSal33209_1912), UniProt A9WQR6, EC 1.1.5.4
  (S)-malate + a quinone = a quinol + oxaloacetate [RHEA:46012]
  Cofactors: FAD
  Evidence for the pathway: by sequence model

Sub-pathway: succinate from succinyl-CoA (ligase route)
Step 1 of 1: Succinate--CoA ligase [ADP-forming] subunit beta, gene sucC (RSal33209_0352), UniProt A9WKU9, EC 6.2.1.5
  succinyl-CoA + ADP + phosphate => succinate + ATP + CoA [RHEA:17661]
  succinyl-CoA + GDP + phosphate => GTP + succinate + CoA [RHEA:22120]
  Cofactors: Mg(2+)
  Evidence for the pathway: by sequence model
